Organism: Homo sapiens
Source: CollecTRI2
Regulator class: candidate transcription cofactor
Content: signed links from curated resources and from text mining of abstracts (ExTRI2); counts in brackets are statements of an increase or a decrease

Activated targets (22):
- ACTA1 (actin alpha 1, skeletal muscle): ExTRI2; PMID 28612841
- ADAMTS4 (ADAM metallopeptidase with thrombospondin type 1 motif 4): ExTRI2; PMID 34015763
- BCL6 (BCL6 transcription repressor): ExTRI2; PMID 24859451
- CDH1 (cadherin 1): ExTRI2; PMID 32714095
- FOXP3 (forkhead box P3): ExTRI2 (4 up, 0 down); PMID 18278048, 20108139, 23039885, 19198068
- HOXB13 (homeobox B13): ExTRI2 (2 up, 0 down); PMID 31827402
- IL17A (interleukin 17A): ExTRI2; PMID 27322655
- IL4 (interleukin 4): ExTRI2 (2 up, 1 down); PMID 20417562, 19710465, 22080920
- IL6 (interleukin 6): ExTRI2; PMID 19710465, 36134503
- IL7R (interleukin 7 receptor): ExTRI2; PMID 30674954
- ITGB3 (integrin subunit beta 3): ExTRI2; PMID 37760946
- MMP13 (matrix metallopeptidase 13): ExTRI2; PMID 34015763
- NLRP1 (NLR family pyrin domain containing 1): ExTRI2; PMID 38168400
- PLA2G1B (phospholipase A2 group IB): ExTRI2; PMID 2517032
- PLIN2 (perilipin 2): ExTRI2 (2 up, 0 down); PMID 35658060, 23890011, 20504295
- PTEN (phosphatase and tensin homolog): ExTRI2; PMID 34612550, 36442661
- SELL (selectin L): ExTRI2; PMID 30674954
- SMAD2 (SMAD family member 2): ExTRI2; PMID 31167987
- SMAD3 (SMAD family member 3): ExTRI2; PMID 31167987
- SUCLG1 (succinate-CoA ligase GDP/ADP-forming subunit alpha): ExTRI2; PMID 23071112
- TRPV4 (transient receptor potential cation channel subfamily V member 4): ExTRI2; PMID 17110928
- ZEB2 (zinc finger E-box binding homeobox 2): ExTRI2; PMID 36999488

Repressed targets (57):
- ACAN (aggrecan): ExTRI2; PMID 34015763
- BAX (BCL2 associated X, apoptosis regulator): ExTRI2 (1 up, 1 down); PMID 38216558, 32690868
- BMPR2 (bone morphogenetic protein receptor type 2): ExTRI2; PMID 20870717
- CASP3 (caspase 3): ExTRI2; PMID 20392206
- CBL (Cbl proto-oncogene): ExTRI2; PMID 19341794
- CD274 (CD274 molecule): ExTRI2 (0 up, 2 down); PMID 35638972
- CEBPA (CCAAT enhancer binding protein alpha): ExTRI2 (0 up, 4 down); PMID 37204112
- CFLAR (CASP8 and FADD like apoptosis regulator): ExTRI2 (0 up, 6 down); PMID 36644866, 31443721, 19001362, 24787015
- CSTB (cystatin B): ExTRI2; PMID 20300110
- CTNNB1 (catenin beta 1): ExTRI2 (0 up, 4 down); PMID 27578003, 33131309
- CXCR4 (C-X-C motif chemokine receptor 4): ExTRI2 (0 up, 3 down); PMID 19116316, 19446738, 16888620, 17947233, 24489825, 34927784, 14602072, 22275353
- DNAH8 (dynein axonemal heavy chain 8): ExTRI2 (0 up, 3 down); PMID 2528347, 2904148
- DVL1 (dishevelled segment polarity protein 1): ExTRI2 (0 up, 3 down); PMID 33131309, 25159144
- DVL2 (dishevelled segment polarity protein 2): ExTRI2; PMID 33131309
- DVL3 (dishevelled segment polarity protein 3): ExTRI2; PMID 28455968
- ERBB4 (erb-b2 receptor tyrosine kinase 4): ExTRI2 (1 up, 3 down); PMID 19561640, 17463226, 23153581, 18334649
- ERN1 (endoplasmic reticulum to nucleus signaling 1): ExTRI2; PMID 32845084
- FOS (Fos proto-oncogene, AP-1 transcription factor subunit): ExTRI2; PMID 23782702
- GGA3 (golgi associated, gamma adaptin ear containing, ARF binding protein 3): ExTRI2; PMID 25195858
- GLI1 (GLI family zinc finger 1): ExTRI2 (2 up, 3 down); PMID 25092867, 24886827, 30675521, 29249966
- GSK3B (glycogen synthase kinase 3 beta): ExTRI2 (0 up, 3 down); PMID 33131309
- HES5 (hes family bHLH transcription factor 5): ExTRI2; PMID 28808228
- HNF4A (hepatocyte nuclear factor 4 alpha): ExTRI2; PMID 27578003
- HSPA5 (heat shock protein family A (Hsp70) member 5): ExTRI2 (2 up, 1 down); PMID 1506413
- IFNG (interferon gamma): ExTRI2; PMID 20417562
- IL1A (interleukin 1 alpha): ExTRI2; PMID 32587089
- JAG1 (jagged canonical Notch ligand 1): ExTRI2; PMID 35385713
- JUNB (JunB proto-oncogene, AP-1 transcription factor subunit): ExTRI2 (1 up, 4 down); PMID 30674954, 32845084, 27245101, 26361888, 23606569, 26515141, 24787015, 20417562
- LAPTM5 (lysosomal protein transmembrane 5): ExTRI2 (0 up, 3 down); PMID 22009753
- LATS1 (large tumor suppressor kinase 1): ExTRI2 (0 up, 6 down); PMID 23573293, 21383157, 21212414, 25350971
- LYN (LYN proto-oncogene, Src family tyrosine kinase): ExTRI2; PMID 11356981
- MAP2K4 (mitogen-activated protein kinase kinase 4): ExTRI2 (0 up, 2 down); PMID 19737936
- MAP3K5 (mitogen-activated protein kinase kinase kinase 5): ExTRI2 (1 up, 1 down); PMID 37306338
- MAVS (mitochondrial antiviral signaling protein): ExTRI2 (0 up, 2 down); PMID 27736772
- MYC (MYC proto-oncogene, bHLH transcription factor): ExTRI2; PMID 21135252, 36929899
- NFATC1 (nuclear factor of activated T cells 1): ExTRI2; PMID 23782702
- NOTCH2 (notch receptor 2): ExTRI2; PMID 30606241
- OCLN (occludin): ExTRI2; PMID 11782481, 15605377, 35417709, 23171401, 12698368
- PLCG1 (phospholipase C gamma 1): ExTRI2; PMID 25000980
- POU5F1 (POU class 5 homeobox 1): ExTRI2 (1 up, 1 down); PMID 23255053, 32895487
- PRKCQ (protein kinase C theta): ExTRI2; PMID 25000980
- PTCH1 (patched 1): ExTRI2 (1 up, 2 down); PMID 25092867
- RASSF5 (Ras association domain family member 5): ExTRI2 (0 up, 2 down); PMID 23538446
- RUNX2 (RUNX family transcription factor 2): ExTRI2; PMID 28298321
- SLC2A1 (solute carrier family 2 member 1): ExTRI2 (1 up, 2 down); PMID 31403357
- SMAD7 (SMAD family member 7): ExTRI2; PMID 25518932, 15946939
- TNFRSF1A (TNF receptor superfamily member 1A): ExTRI2; PMID 32690868
- TP53 (tumor protein p53): ExTRI2 (0 up, 2 down); PMID 17640619, 26796253
- TP53BP2 (tumor protein p53 binding protein 2): ExTRI2; PMID 25436413
- TP63 (tumor protein p63): ExTRI2 (0 up, 6 down); PMID 26361888, 35459267, 17640619, 16908849, 20855944, 19903178, 25485500, 24787015 and 2 more
- TP73 (tumor protein p73): ExTRI2 (0 up, 8 down); PMID 31974512, 18701449, 17640619, 21093410, 15678106, 24787015, 35116552, 22935697 and 2 more
- TRPC4 (transient receptor potential cation channel subfamily C member 4): ExTRI2; PMID 17110928
- TXN (thioredoxin): ExTRI2 (1 up, 1 down); PMID 32901881, 30721734
- TXNIP (thioredoxin interacting protein): ExTRI2 (1 up, 10 down); PMID 34103662, 36775539, 33636173, 20068034, 26796253, 38103409, 32901881, 29378950 and 3 more
- WBP2 (WW domain binding protein 2): ExTRI2 (0 up, 3 down); PMID 27578003
- XIAP (X-linked inhibitor of apoptosis): ExTRI2; PMID 33631302
- YAP1 (Yes1 associated transcriptional regulator): ExTRI2 (2 up, 5 down); PMID 35836803, 28416659, 23564455, 25350971, 29416926, 27578003, 28502290

Targets with no sign in the literature, given a positive sign by the database's default rules (26):
- IL13 (interleukin 13): ExTRI2; PMID 36134503
- MARVELD2 (MARVEL domain containing 2): ExTRI2; PMID 28436082
- TNFAIP3 (TNF alpha induced protein 3): ExTRI2; PMID 18246070
- NOTCH1 (notch receptor 1): ExTRI2; PMID 33034027
- MAP3K7 (mitogen-activated protein kinase kinase kinase 7): ExTRI2; PMID 22057290
- WWOX (WW domain containing oxidoreductase): ExTRI2; PMID 24550385, 26675548
- CCND1 (cyclin D1): ExTRI2; PMID 21135252
- IL10 (interleukin 10): ExTRI2; PMID 36134503
- MAPK14 (mitogen-activated protein kinase 14): ExTRI2; PMID 26244698
- CDK4 (cyclin dependent kinase 4): ExTRI2; PMID 33968776
- ITSN1 (intersectin 1): ExTRI2; PMID 29851086
- GNAS (GNAS complex locus): ExTRI2; PMID 9328353
- SNX9 (sorting nexin 9): ExTRI2; PMID 20491914
- OSM (oncostatin M): ExTRI2; PMID 36134503
- STAR (steroidogenic acute regulatory protein): ExTRI2; PMID 38216558
- CLCN5 (Cl-/H+ antiporter 5): ExTRI2; PMID 12698368
- N4BP1 (NEDD4 binding protein 1): ExTRI2; PMID 17592138
- SH3GL2 (SH3 domain containing GRB2 like 2, endophilin A1): ExTRI2; PMID 14684745
- JUN (Jun proto-oncogene, AP-1 transcription factor subunit): ExTRI2; PMID 16901904, 26361888, 26515141, 19903178, 24787015, 23435430
- ASIP (agouti signaling protein): ExTRI2; PMID 10554806
- RIPK2 (receptor interacting serine/threonine kinase 2): ExTRI2; PMID 29212706
- NUMB (NUMB endocytic adaptor protein): ExTRI2; PMID 17312394
- MIR421 (microRNA 421): ExTRI2; PMID 32765068
- PDCD4 (programmed cell death 4): ExTRI2; PMID 32765068
- NFE2 (nuclear factor, erythroid 2): ExTRI2; PMID 18718448
- IL4R (interleukin 4 receptor): ExTRI2; PMID 36134503

Regulator: ITCH (itchy E3 ubiquitin protein ligase)
